Pathway: AMP biosynthesis via salvage pathway
Organism: Koribacter versatilis (strain Ellin345)

Class: Purine metabolism

Sub-pathway: AMP from adenine
Step 1 of 1: Adenine phosphoribosyltransferase, gene apt (Acid345_3608), UniProt Q1IKJ1, EC 2.4.2.7
  AMP + diphosphate = 5-phospho-alpha-D-ribose 1-diphosphate + adenine [RHEA:16609]
  Location: Cytoplasm
  Evidence for the pathway: by sequence model
